EC 1.14.99.n4: carotenoid 9,10-dioxygenase

Other names: carotenoid 9,10(9',10')-cleavage dioxygenase; carotenoid cleavage dioxygenase
Class: Oxidoreductases (EC 1.-.-.-) > Acting on paired donors, with incorporation or reduction of molecular oxygen. The oxygen incorporated need not be derived from O2 (EC 1.14.-.-) > Miscellaneous (EC 1.14.99.-)
Reaction catalysed:
- all-trans-zeaxanthin + 2 O2 = 4,9-dimethyldodeca-2,4,6,8,10-pentaenedial + 2 (3R)-hydroxy-beta-ionone
Rhea reactions: all-trans-zeaxanthin + 2 O2 = 4,9-dimethyldodeca-2,4,6,8,10-pentaenedial + 2 (3R)-hydroxy-beta-ionone (RHEA:26393)
Comments:
- Presumably the enzyme acts twice on zeaxanthin cleaving 3-hydroxy-beta-ionone off each 3-hydroxy end group.
Cofactors recorded on its proteins: Fe(2+) (5)

Swiss-Prot proteins (5 in 5 organisms):
- Arabidopsis thaliana (Mouse-ear cress): CCD1 (O65572)
- Crocus sativus (Saffron crocus): CCD (Q84KG5)
- Oncidium hybrid cultivar (Orchid): CCD1 (C3VEQ4)
- Phaseolus vulgaris (Kidney bean) (French bean): CCD1 (Q94IR2)
- Pisum sativum (Garden pea) (Lathyrus oleraceus): CCD1 (Q8LP17)
